The oxidative conversion of proline to glutamate involves two enzymes, a flavin dependent proline dehydrogenase (PRODH) and a NAD+-dependent Δ1-pyrroline-5-carboxylate (P5C) dehydrogenase (P5CDH)
Purification and Characterization of Put1p from Saccharomyces cerevisiae. Srimevan Wanduragala, et al. Arch Biochem Biophys. ;498(2):136-142. PMC2880193, F8

The oxidative conversion of proline to glutamate involves two enzymes, a flavin dependent proline dehydrogenase (PRODH) and a NAD+-dependent Δ1-pyrroline-5-carboxylate (P5C) dehydrogenase (P5CDH). PRODH and P5CDH help organisms respond to changes in the nutritional environment by initiating the breakdown of proline as a source for nitrogen, carbon, and energy [–]. In Saccharomyces cerevisiae, Put1p and Put2p are the corresponding PRODH and P5CDH enzymes, respectively () []. In yeast and other eukaryotes, PRODH and P5CDH are localized in the mitochondria [, ]. PRODH catalyzes the first step of proline oxidation by generating P5C, an intermediate in the proline catabolic pathway (see ). The reaction involves two phases or two half-reactions. In the reductive half-reaction electrons are transferred from proline to the flavin adenine dinucleotide cofactor to form P5C. The second phase (i.e., oxidative half-reaction) of the catalytic cycle involves oxidation of reduced flavin (FADH2) to regenerate FAD. P5C is then hydrolyzed to γ-glutamic acid semialdehyde (GSA) which is subsequently oxidized by P5CDH to form glutamate and NADH.

Candidate Homo sapiens genes, from OCR of the figure and alias matching: BRCA2, FANCD2, PSEN1, PYCR1, GNAS, GNAL
